robo4 (ZFIN:ZDB-GENE-020809-1)
Organism: Danio rerio
Type: Gene Ontology causal activity model

Annotated activities:
- robo4 acts causally upstream of or within not positive regulation of Rho protein signal transduction [mutant phenotype: PMID 16481322]
- robo4 acts causally upstream of or within lamellipodium assembly [direct assay: PMID 16481322]
- robo4 acts causally upstream of or within positive regulation of Rac protein signal transduction [mutant phenotype: PMID 16481322]
- robo4 acts causally upstream of or within filopodium assembly [direct assay: PMID 16481322]
- robo4 acts causally upstream of or within positive regulation of cell-matrix adhesion [direct assay: PMID 16481322]
- robo4 acts causally upstream of or within angiogenesis [mutant phenotype: PMID 15849270]
- robo4 acts causally upstream of or within positive regulation of small GTPase mediated signal transduction [direct assay: PMID 16481322]
- robo4 acts causally upstream of or within endothelial cell migration [direct assay: PMID 16481322]
- robo4 acts causally upstream of or within regulation of cell migration [mutant phenotype: PMID 16481322]
Other statements:
- robo4 (located in membrane) [sequence similarity: PMID 15849270]
- robo4 (located in plasma membrane) [direct assay: PMID 16481322]